Eucalyptol
Homo sapiens, Comparative Toxicogenomics Database, MeSH D000077591

Eucalyptol results in decreased expression of mRNA:
- ANKRD17, ASCL1, CITED2, LEF1, MYC, NR4A3, PDGFRB, PTK6, TGM1, TRIM21 (PMID 36331666)
- MUC19 (PMID 26207629)

Eucalyptol results in increased expression of mRNA:
- APC, BAD (PMID 36331666)
- CTSD, GREB1 (PMID 31393563)

Eucalyptol results in decreased expression of protein:
- HMGCR (PMID 24613879)

Eucalyptol affects the expression of mRNA:
- TBX3 (PMID 36331666)

Interactions in context:
- [beta-thujone co-treated with linalyl acetate co-treated with sabinene co-treated with linalool co-treated with Camphor co-treated with myrcene co-treated with Eucalyptol co-treated with caryophyllene co-treated with spathulenol] results in decreased expression of ACACA mRNA (PMID 38000518)
- [beta-thujone co-treated with linalyl acetate co-treated with sabinene co-treated with linalool co-treated with Camphor co-treated with myrcene co-treated with Eucalyptol co-treated with caryophyllene co-treated with spathulenol] results in increased expression of ACACB mRNA (PMID 38000518)
- [beta-thujone co-treated with linalyl acetate co-treated with sabinene co-treated with linalool co-treated with Camphor co-treated with myrcene co-treated with Eucalyptol co-treated with caryophyllene co-treated with spathulenol] results in decreased expression of ACLY mRNA (PMID 38000518)
- [beta-thujone co-treated with linalyl acetate co-treated with sabinene co-treated with linalool co-treated with Camphor co-treated with myrcene co-treated with Eucalyptol co-treated with caryophyllene co-treated with spathulenol] results in decreased expression of ACTA2 mRNA (PMID 38000518)
- [beta-thujone co-treated with linalyl acetate co-treated with sabinene co-treated with linalool co-treated with Camphor co-treated with myrcene co-treated with Eucalyptol co-treated with caryophyllene co-treated with spathulenol] results in increased expression of AHR mRNA (PMID 38000518)
- [beta-thujone co-treated with linalyl acetate co-treated with sabinene co-treated with linalool co-treated with Camphor co-treated with myrcene co-treated with Eucalyptol co-treated with caryophyllene co-treated with spathulenol] results in increased expression of AKT1 mRNA (PMID 38000518)
- [beta-thujone co-treated with linalyl acetate co-treated with sabinene co-treated with linalool co-treated with Camphor co-treated with myrcene co-treated with Eucalyptol co-treated with caryophyllene co-treated with spathulenol] results in decreased expression of CAT mRNA (PMID 38000518)
- [beta-thujone co-treated with linalyl acetate co-treated with sabinene co-treated with linalool co-treated with Camphor co-treated with myrcene co-treated with Eucalyptol co-treated with caryophyllene co-treated with spathulenol] results in decreased expression of COL1A1 mRNA (PMID 38000518)
- [beta-thujone co-treated with linalyl acetate co-treated with sabinene co-treated with linalool co-treated with Camphor co-treated with myrcene co-treated with Eucalyptol co-treated with caryophyllene co-treated with spathulenol] results in increased expression of CPT1A mRNA (PMID 38000518)
- [beta-thujone co-treated with linalyl acetate co-treated with sabinene co-treated with linalool co-treated with Camphor co-treated with myrcene co-treated with Eucalyptol co-treated with caryophyllene co-treated with spathulenol] results in increased expression of CPT2 mRNA (PMID 38000518)
- [beta-thujone co-treated with linalyl acetate co-treated with sabinene co-treated with linalool co-treated with Camphor co-treated with myrcene co-treated with Eucalyptol co-treated with caryophyllene co-treated with spathulenol] results in increased expression of CTGF mRNA (PMID 38000518)
- Fulvestrant inhibits the reaction [Eucalyptol results in increased expression of CTSD mRNA] (PMID 31393563)
- Eucalyptol inhibits the reaction [Lipopolysaccharides results in increased expression of CXCL8 mRNA] (PMID 23872422)
- [beta-thujone co-treated with linalyl acetate co-treated with sabinene co-treated with linalool co-treated with Camphor co-treated with myrcene co-treated with Eucalyptol co-treated with caryophyllene co-treated with spathulenol] results in increased expression of CYP1A1 mRNA (PMID 38000518)
- Eucalyptol inhibits the reaction [CYP2B6 protein results in increased hydrolysis of Bupropion] (PMID 18611395)
- CYP3A4 protein results in increased hydroxylation of Eucalyptol (PMID 15715982)
- Eucalyptol inhibits the reaction [CYP3A4 protein results in increased hydroxylation of Midazolam] (PMID 18385293)
- CYP3A5 protein results in increased hydroxylation of Eucalyptol (PMID 15715982)
- [beta-thujone co-treated with linalyl acetate co-treated with sabinene co-treated with linalool co-treated with Camphor co-treated with myrcene co-treated with Eucalyptol co-treated with caryophyllene co-treated with spathulenol] results in increased expression of DGAT1 mRNA (PMID 38000518)
- [beta-thujone co-treated with linalyl acetate co-treated with sabinene co-treated with linalool co-treated with Camphor co-treated with myrcene co-treated with Eucalyptol co-treated with caryophyllene co-treated with spathulenol] results in increased expression of FASN mRNA (PMID 38000518)
- [beta-thujone co-treated with linalyl acetate co-treated with sabinene co-treated with linalool co-treated with Camphor co-treated with myrcene co-treated with Eucalyptol co-treated with caryophyllene co-treated with spathulenol] results in increased expression of FOXO1 mRNA (PMID 38000518)
- [beta-thujone co-treated with linalyl acetate co-treated with sabinene co-treated with linalool co-treated with Camphor co-treated with myrcene co-treated with Eucalyptol co-treated with caryophyllene co-treated with spathulenol] results in increased expression of GPX1 mRNA (PMID 38000518)
- Fulvestrant inhibits the reaction [Eucalyptol results in increased expression of GREB1 mRNA] (PMID 31393563)
- [beta-thujone co-treated with linalyl acetate co-treated with sabinene co-treated with linalool co-treated with Camphor co-treated with myrcene co-treated with Eucalyptol co-treated with caryophyllene co-treated with spathulenol] results in increased expression of GSR mRNA (PMID 38000518)
- Eucalyptol inhibits the reaction [Lipopolysaccharides results in decreased expression of and results in decreased phosphorylation of MAPK8 protein] (PMID 23872422)
- Eucalyptol inhibits the reaction [Lipopolysaccharides results in decreased expression of and results in decreased phosphorylation of MAPK9 protein] (PMID 23872422)
- [beta-thujone co-treated with linalyl acetate co-treated with sabinene co-treated with linalool co-treated with Camphor co-treated with myrcene co-treated with Eucalyptol co-treated with caryophyllene co-treated with spathulenol] results in increased expression of MLYCD mRNA (PMID 38000518)
- Eucalyptol inhibits the reaction [Lipopolysaccharides results in increased expression of MUC2 mRNA] (PMID 26207629)
- [beta-thujone co-treated with linalyl acetate co-treated with sabinene co-treated with linalool co-treated with Camphor co-treated with myrcene co-treated with Eucalyptol co-treated with caryophyllene co-treated with spathulenol] results in increased expression of NFE2L2 mRNA (PMID 38000518)
- [beta-thujone co-treated with linalyl acetate co-treated with sabinene co-treated with linalool co-treated with Camphor co-treated with myrcene co-treated with Eucalyptol co-treated with caryophyllene co-treated with spathulenol] results in increased expression of NFKB1 mRNA (PMID 38000518)
- Eucalyptol inhibits the reaction [Lipopolysaccharides affects the expression of NFKBIA protein] (PMID 23872422)
- Eucalyptol inhibits the reaction [Lipopolysaccharides inhibits the reaction [RELA protein binds to NFKBIA protein]] (PMID 23872422)
- [beta-thujone co-treated with linalyl acetate co-treated with sabinene co-treated with linalool co-treated with Camphor co-treated with myrcene co-treated with Eucalyptol co-treated with caryophyllene co-treated with spathulenol] results in increased expression of PPARA mRNA (PMID 38000518)
- [beta-thujone co-treated with linalyl acetate co-treated with sabinene co-treated with linalool co-treated with Camphor co-treated with myrcene co-treated with Eucalyptol co-treated with caryophyllene co-treated with spathulenol] results in increased expression of PTGS1 mRNA (PMID 38000518)
- Eucalyptol inhibits the reaction [Testosterone results in increased expression of SEC14L2 mRNA] (PMID 31393563)
- [beta-thujone co-treated with linalyl acetate co-treated with sabinene co-treated with linalool co-treated with Camphor co-treated with myrcene co-treated with Eucalyptol co-treated with caryophyllene co-treated with spathulenol] results in increased expression of SNAI1 mRNA (PMID 38000518)
- [beta-thujone co-treated with linalyl acetate co-treated with sabinene co-treated with linalool co-treated with Camphor co-treated with myrcene co-treated with Eucalyptol co-treated with caryophyllene co-treated with spathulenol] results in increased expression of SOD1 mRNA (PMID 38000518)
- [beta-thujone co-treated with linalyl acetate co-treated with sabinene co-treated with linalool co-treated with Camphor co-treated with myrcene co-treated with Eucalyptol co-treated with caryophyllene co-treated with spathulenol] results in decreased expression of TGFB1 mRNA (PMID 38000518)
- Eucalyptol inhibits the reaction [Lipopolysaccharides results in increased expression of TNF mRNA] (PMID 23872422, 26207629)
- [beta-thujone co-treated with linalyl acetate co-treated with sabinene co-treated with linalool co-treated with Camphor co-treated with myrcene co-treated with Eucalyptol co-treated with caryophyllene co-treated with spathulenol] results in increased expression of ZEB1 mRNA (PMID 38000518)
- [beta-thujone co-treated with linalyl acetate co-treated with sabinene co-treated with linalool co-treated with Camphor co-treated with myrcene co-treated with Eucalyptol co-treated with caryophyllene co-treated with spathulenol] results in increased expression of ZEB2 mRNA (PMID 38000518)

Effects on cell and tissue processes:
- Eucalyptol results in increased cell death, in HT29 Cells (PMID 26482939)
- Eucalyptol results in increased cell death, in HCT116 Cells (PMID 26482939)
- Eucalyptol results in increased cell death, in Lung, Fibroblasts, Cell Line (PMID 26482939)
- Eucalyptol promotes the reaction [linalool results in decreased cell population proliferation], in Hep G2 Cells (PMID 24613879)
- Eucalyptol promotes the reaction [linalool results in decreased cell population proliferation], in Lung, Epithelial Cells, Cell Line, Tumor (PMID 24613879)
- Eucalyptol promotes the reaction [Simvastatin results in decreased cell population proliferation], in Hep G2 Cells (PMID 24613879)
- Eucalyptol promotes the reaction [Simvastatin results in decreased cell population proliferation], in Lung, Epithelial Cells, Cell Line, Tumor (PMID 24613879)
- Eucalyptol results in decreased cell population proliferation, in Lung, Epithelial Cells, Cell Line, Tumor (PMID 24613879)
- Eucalyptol results in decreased cell population proliferation, in Hep G2 Cells (PMID 24613879)
- linalool promotes the reaction [Eucalyptol results in decreased cell population proliferation], in Hep G2 Cells (PMID 24613879)
- linalool promotes the reaction [Eucalyptol results in decreased cell population proliferation], in Lung, Epithelial Cells, Cell Line, Tumor (PMID 24613879)
- Simvastatin promotes the reaction [Eucalyptol results in decreased cell population proliferation], in Hep G2 Cells (PMID 24613879)
- Simvastatin promotes the reaction [Eucalyptol results in decreased cell population proliferation], in Lung, Epithelial Cells, Cell Line, Tumor (PMID 24613879)
- Eucalyptol results in increased cellular response to DNA damage stimulus, in HT29 Cells (PMID 26482939)
- Eucalyptol results in increased cellular response to DNA damage stimulus, in HCT116 Cells (PMID 26482939)
- Eucalyptol results in increased cellular response to DNA damage stimulus, in Lung, Fibroblasts, Cell Line (PMID 26482939)
- [Eucalyptol co-treated with Simvastatin] results in decreased cholesterol biosynthetic process, in Lung, Epithelial Cells, Cell Line, Tumor (PMID 24613879)
- Eucalyptol promotes the reaction [linalool results in decreased cholesterol biosynthetic process], in Hep G2 Cells (PMID 24613879)
- Eucalyptol promotes the reaction [linalool results in decreased cholesterol biosynthetic process], in Lung, Epithelial Cells, Cell Line, Tumor (PMID 24613879)
- Eucalyptol promotes the reaction [Simvastatin results in decreased cholesterol biosynthetic process], in Hep G2 Cells (PMID 24613879)
- Eucalyptol results in decreased cholesterol biosynthetic process, in Hep G2 Cells (PMID 24613879)
- Eucalyptol results in decreased cholesterol biosynthetic process, in Lung, Epithelial Cells, Cell Line, Tumor (PMID 24613879)
- linalool promotes the reaction [Eucalyptol results in decreased cholesterol biosynthetic process], in Hep G2 Cells (PMID 24613879)
- linalool promotes the reaction [Eucalyptol results in decreased cholesterol biosynthetic process], in Lung, Epithelial Cells, Cell Line, Tumor (PMID 24613879)
- Simvastatin promotes the reaction [Eucalyptol results in decreased cholesterol biosynthetic process], in Hep G2 Cells (PMID 24613879)
- Eucalyptol inhibits the reaction [Lipopolysaccharides results in increased columnar/cuboidal epithelial cell maturation], in Turbinates, Epithelium, Goblet Cells (PMID 26207629)
- Eucalyptol results in increased cytoplasmic sequestering of NF-kappaB, in Turbinates, Nasal Mucosa (PMID 26207629)
- [Eucalyptol results in increased cytoplasmic sequestering of NF-kappaB] which affects the localization of RELA protein, in Turbinates, Nasal Mucosa (PMID 26207629)
- [linalool co-treated with Eucalyptol] promotes the reaction [Eugenol results in increased hemoglobin biosynthetic process], in K562 Cells (PMID 29447985)
- Eucalyptol results in increased negative regulation of cell population proliferation, in Neuroglia, Cell Line, Tumor (PMID 23872422)
- Eucalyptol results in increased negative regulation of cell population proliferation, in HeLa Cells (PMID 23872422)
- Eucalyptol results in increased negative regulation of NF-kappaB transcription factor activity, in Neuroglia, Cell Line, Tumor (PMID 23872422)
- Eucalyptol results in increased negative regulation of NF-kappaB transcription factor activity, in HeLa Cells (PMID 23872422)
- [beta-thujone co-treated with linalyl acetate co-treated with sabinene co-treated with linalool co-treated with Camphor co-treated with myrcene co-treated with Eucalyptol co-treated with caryophyllene co-treated with spathulenol] results in increased positive regulation of actin filament depolymerization, in Liver, Hepatic Stellate Cells, Cell Line (PMID 38000518)
- Eucalyptol inhibits the reaction [Lipopolysaccharides results in increased positive regulation of NF-kappaB transcription factor activity], in Neuroglia, Cell Line, Tumor (PMID 23872422)
- Eucalyptol inhibits the reaction [Lipopolysaccharides results in increased positive regulation of NF-kappaB transcription factor activity], in HeLa Cells (PMID 23872422)
- Eucalyptol inhibits the reaction [Lipopolysaccharides results in increased positive regulation of protein localization to nucleus], in Turbinates, Nasal Mucosa (PMID 26207629)
- Eucalyptol inhibits the reaction [Lipopolysaccharides results in increased positive regulation of protein localization to nucleus], in Neuroglia, Cell Line, Tumor (PMID 23872422)
- Eucalyptol inhibits the reaction [Lipopolysaccharides results in increased positive regulation of protein localization to nucleus], in HeLa Cells (PMID 23872422)
- Eucalyptol inhibits the reaction [Lipopolysaccharides results in increased positive regulation of protein localization to nucleus], in Blood, Leukocytes, Mononuclear (PMID 23872422)
- Eucalyptol inhibits the reaction [[Lipopolysaccharides results in increased positive regulation of protein localization to nucleus] which affects the localization of RELA protein], in Turbinates, Nasal Mucosa (PMID 26207629)
- Eucalyptol inhibits the reaction [[Lipopolysaccharides results in increased positive regulation of protein localization to nucleus] which affects the localization of RELA protein], in Neuroglia, Cell Line, Tumor (PMID 23872422)
- Eucalyptol inhibits the reaction [[Lipopolysaccharides results in increased positive regulation of protein localization to nucleus] which affects the localization of RELA protein], in HeLa Cells (PMID 23872422)
- Eucalyptol inhibits the reaction [[Lipopolysaccharides results in increased positive regulation of protein localization to nucleus] which affects the localization of RELA protein], in Blood, Leukocytes, Mononuclear (PMID 23872422)
- [beta-thujone co-treated with linalyl acetate co-treated with sabinene co-treated with linalool co-treated with Camphor co-treated with myrcene co-treated with Eucalyptol co-treated with caryophyllene co-treated with spathulenol] results in increased positive regulation of reactive oxygen species biosynthetic process, in Liver, Hepatic Stellate Cells, Cell Line (PMID 38000518)
- [beta-thujone co-treated with linalyl acetate co-treated with sabinene co-treated with linalool co-treated with Camphor co-treated with myrcene co-treated with Eucalyptol co-treated with caryophyllene co-treated with spathulenol] results in increased positive regulation of triglyceride biosynthetic process, in Liver, Hepatic Stellate Cells, Cell Line (PMID 38000518)
